# NrdR - Clostridia-2

Organism: Clostridia-2
Source: RegPrecise 3
Regulator type: Transcription factor
Regulation mode: repressor
Genomes: Clostridium difficile 630 (4 genes); Clostridium bartlettii DSM 16795 (6 genes); Clostridium hiranonis DSM 13275 (2 genes)
Most common sites: ATACTATATGTAGTAT, ATACTACATATAGTGG, ATACAATATATAGTAA, TGACTATATGTAGTGC, CCACAATATATGGTGT, GCACTATATATAGTGC

Regulated gene orthologs, most conserved first:
- nrdD (Ribonucleotide reductase of class III (anaerobic), large subunit (EC 1.17.4.2)): 3 of 3 genomes (CD0108, CLOBAR_00514, CLOHIR_00659)
- nrdG (Ribonucleotide reductase of class III (anaerobic), activating protein (EC 1.97.1.4)): 3 of 3 genomes (CD0109, CLOBAR_00582, CLOHIR_00660)
- nrdE (Ribonucleotide reductase of class Ib (aerobic), alpha subunit (EC 1.17.4.1)): 2 of 3 genomes (CD2995, CLOBAR_02374)
- nrdF (Ribonucleotide reductase of class Ib (aerobic), beta subunit (EC 1.17.4.1)): 2 of 3 genomes (CD2994, CLOBAR_02375)
- nrdD2 (Ribonucleotide reductase of class III (anaerobic), large subunit (EC 1.17.4.2)): 1 of 3 genomes (CLOBAR_00583)

Biological process: Deoxyribonucleotide biosynthesis
Effector: Deoxyribonucleotides
Regulator family: NrdR
